Reaction: 3-hydroxy R-ibuprofen (MNXM1091803) [side 1] = 3-hydroxy R-ibuprofen (MNXM1091803) [side 2]
Mass and charge balanced. Transport between compartments.
Compounds:
- 3-hydroxy R-ibuprofen (MNXM1091803; biggM:3hibup__R)

The same reaction in each source database:
- BiGG: 3-hydroxy R-ibuprofen [cytosol] = 3-hydroxy R-ibuprofen [endoplasmic reticulum]
- BiGG: 3-hydroxy R-ibuprofen [extracellular] = 3-hydroxy R-ibuprofen [cytosol]
- BiGG: 3-hydroxy R-ibuprofen [model boundary] = 3-hydroxy R-ibuprofen [extracellular]

Names: 3HIBUP Ritr; Release of R-3-hydroxy-ibuprofen into hepatic vein; Exchange reaction for R-3-hydroxy-ibuprofen in hepatic vein

Source identifiers: BiGG 3HIBUP_Ritr, BiGG 3HIBUP_Rthv, BiGG EX_3hibup__R_e
MetaNetX MNXR156351
